Ortholog: phosphoinositide-3-kinase regulatory subunit 5/6
KEGG ortholog K21290
Symbol: PIK3R5_6

Pathways:
* cGMP-PKG signaling pathway (map04022)
* Chemokine signaling pathway (map04062)
* Phospholipase D signaling pathway (map04072)
* PI3K-Akt signaling pathway (map04151)
* Adrenergic signaling in cardiomyocytes (map04261)
* Apelin signaling pathway (map04371)
* Platelet activation (map04611)
* Cholinergic synapse (map04725)
* Oxytocin signaling pathway (map04921)
* Toxoplasmosis (map05145)
* Kaposi sarcoma-associated herpesvirus infection (map05167)

Diseases:
* Ataxia with ocular apraxia (H00848)

Functional classification:
* KEGG Orthology (KO) > Brite Hierarchies > Protein families: genetic information processing > Membrane trafficking
* Membrane trafficking > Endocytosis > Rab GTPases and associated proteins > Rab associated proteins

Genes in model organisms:
* Homo sapiens (human): PIK3R6, PIK3R5
* Mus musculus (house mouse): Pik3r6, Pik3r5
* Rattus norvegicus (rat): Pik3r5, Pik3r6
* Danio rerio (zebrafish): pik3r6, pik3r6b, pik3r5

References:
* Stephens LR et al. The G beta gamma sensitivity of a PI3K is dependent upon a tightly associated adaptor, p101. Cell 89:105-14 (1997) PMID:9094719
* Voigt P et al. Characterization of p87PIKAP, a novel regulatory subunit of phosphoinositide 3-kinase gamma that is highly expressed in heart and interacts with PDE3B. J Biol Chem 281:9977-86 (2006) doi:10.1074/jbc.M512502200
